SNORD86 (Homo sapiens): relations recorded in Comparative Toxicogenomics Database

SNORD86 is affected by versicolorin A [PMID 32106047].